Candidate Homo sapiens genes, from OCR of the figure and alias matching: MAEA

Caption: Basic metabolic pathway for Candida tropicalis CICC1779-Dyd. EMP, embden-meyerhof-parnas pathway; PPP, pentose phosphate pathway; G3P, glyceraldehyde 3-phosphate; OAA, oxaloacetic acid.
Paper: Fermentation Process and Metabolic Flux of Ethanol Production from the Detoxified Hydrolyzate of Cassava Residue. Xingjiang Li, et al. Front Microbiol. 2017;8:1603. PMC5572243, F1
Pathway figure: Basic metabolic pathway for Candida tropicalis CICC1779-Dyd
